MTOR pathway is a central regulator of cellular processes
Therapeutic targeting of the mTOR-signalling pathway in cancer: benefits and limitations. M Moschetta, et al. Br J Pharmacol. 2014 Aug;171(16):3801-3813. PMC4128044, F1

The mTOR pathway is a central regulator of cellular processes. mTORC1 and mTORC2 complexes have different cellular functions but together allow cells to integrate and react to external stimuli such as hypoxia, cellular stress, cytokine and growth factors. mTOR is a central regulator of cell growth and division, integrating cellular cues in response to nutritional and environmental conditions.

Candidate Homo sapiens genes, from OCR of the figure and alias matching: DEPTOR, PRR5, SGK1
